Microglia by CX3CL1/CX3CR1 and P2X7R signaling
Modulation of microglia activation and Alzheimer's disease: CX3 chemokine ligand 1/CX3CR and P2X7R signaling. Pavithra Suresh, et al. Tzu Chi Med J. 2021 Jan-Mar;33(1):1-6. PMC7821819, Figure 1

Modulation of microglia by CX3CL1/CX3CR1 and P2X7R signaling. A schematic of CX3CL1/CX3CR1 and P2X7R signaling under normal and pathological conditions. The CX3CL1/CX3CR1 pathway can stop the activation of mic, whereas ATP binding with P2X7R can induce microglial activation. Alzheimer's disease affects the regulation of these two signaling molecules, leading to microglial overactivation, thus resulting in pathological changes
